Pard6a: innate immunity interactions
Curated in InnateDB. Organism: Mus musculus.

- Complex of 3 interactors (physical association). anti bait coimmunoprecipitation, brain, PMID 12629547
- Map2k5 physically interacts with Pard6a (physical interaction). two hybrid, PMID 12813044; anti tag coimmunoprecipitation, kidney cell line, PMID 12813044
- PRKCZ interacts with Pard6a (physical association). pull down, PMID 10934475
- Pard6a interacts with Prkcz (physical association). coimmunoprecipitation, fibroblast, embryonic fibroblast cell line, PMID 10873802; affinity chromatography technology, PMID 16510873; affinity chromatography technology, PMID 14685273
- Prkci physically interacts with Pard6a (physical interaction). two hybrid, PMID 12813044; anti tag coimmunoprecipitation, PMID 12813044; affinity chromatography technology, PMID 10934475